MNXR133570: reaction in the MetaNetX namespace

Reaction: NADH (MNXM10) + GDP-4-keto-3,6-dideoxy-D-mannose (MNXM163813) = GDP-beta-L-colitose (MNXM18026) + NAD(+) (MNXM8)
Not balanced or not checked.
Compounds:
- NADH (MNXM10; chebi:57945), C21H27N7O14P2, charge -2, SMILES NC(=O)C1=CN([C@@H]2O[C@H](COP(=O)([O-])OP(=O)([O-])OC[C@H]3O[C@@H](N4C=NC5=C4N=CN=C5N)[C@H](O)[C@@H]3O)[C@@H](O)[C@H]2O)C=CC1
- GDP-4-keto-3,6-dideoxy-D-mannose (MNXM163813; sabiorkM:23059)
- GDP-beta-L-colitose (MNXM18026; chebi:73932), C16H23N5O14P2, charge -2, SMILES C[C@@H]1O[C@H](OP(=O)([O-])OP(=O)([O-])OC[C@H]2O[C@@H](N3C=NC4=C3N=C(N)NC4=O)[C@H](O)[C@@H]2O)[C@@H](O)C[C@@H]1O
- NAD(+) (MNXM8; chebi:57540), C21H26N7O14P2, charge -1, SMILES NC(=O)C1=CC=C[N+]([C@@H]2O[C@H](COP(=O)([O-])OP(=O)([O-])OC[C@H]3O[C@@H](N4C=NC5=C4N=CN=C5N)[C@H](O)[C@@H]3O)[C@@H](O)[C@H]2O)=C1

The same reaction in each source database:
- SABIO-RK 7948: NADH + H+ + GDP-4-keto-3,6-dideoxy-D-mannose = NAD+ + GDP-L-colitose
